References for The Trp-3 (SPE-41) Interaction Protein (SPE-38) Family (TC 8.A.36)
============================================================

Singaravelu, G., I. Chatterjee, S. Rahimi, M.K. Druzhinina, L. Kang, X.Z. Xu, and A. Singson. (2012). The sperm surface localization of the TRP-3/SPE-41 Ca2+ -permeable channel depends on SPE-38 function in Caenorhabditis elegans. Dev Biol 365: 376-383.